Retnlb (MGI:MGI:1888505)
GO-CAM causal activity model. Organism: Mus musculus.

Annotated activities:
- Retnlb acts causally upstream of or within response to bacterium [PMID 23012479]
Other statements:
- Retnlb (located in extracellular region) [PMID 11209052]